Organism: Pseudomonas aeruginosa PAO1
Source: PAMDB

Proteins:
phospholipid methyltransferase (pmtA, PA0798)

Metabolites:
S-adenosyl-L-methionine; S-adenosyl-L-homocysteine; H+

Pathway: phosphatidylcholine biosynthesis V (PWY-6825)